Organism: Homo sapiens

Regulation collected from pathway and interaction resources:
1. E2F4 (Transcription factor E2F4) regulates transcription of [this gene product] [HTRIdb; PMID 17531812]
2. Transcription factors without a cited paper, each regulates transcription of [this gene product]: E2F1 [PAZAR, RegNetwork, TRED, DoRothEA confidence A]

Intercellular roles and location: intracellular, transmembrane

Target: COX15
Identifier: Q7KZN9
Protein name: Heme A synthase COX15